Olfr351 (MGI:MGI:3030185)
GO-CAM causal activity model. Organism: Mus musculus.

Annotated activities:
- Or1n1 acts causally upstream of or within G protein-coupled receptor signaling pathway [PMID 14611657]
- Or1n1 acts causally upstream of or within sensory perception of smell [PMID 14611657]
- Or1n1 has olfactory receptor activity [PMID 14611657]
Other statements:
- Or1n1 (located in membrane) [PMID 14611657]